Pathway figure: Automated Network Analysis Identifies Core Pathways in Glioblastoma
Paper: Automated Network Analysis Identifies Core Pathways in Glioblastoma. Ethan Cerami, et al. PLoS One. 2010;5(2):e8918. PMC2820542, F5
Possible Homo sapiens genes, matched automatically to the figure's text: PDK1, LITAF, AKT1

Caption: To integrate complex signaling pathway data into our Human Interaction Network (HIN), we have developed a set of rules for mapping subgraphs of biochemical networks to binary interactions. An example rule for mapping state changes, such as phosphorylation events, is shown.
